Organism: Homo sapiens

Regulation collected from pathway and interaction resources:
Binding partners, no direction known: KRTAP4-2 [HuRI, IntAct; PMID 25416956, 31515488, 32296183]; NOTCH2NLA [HuRI, IntAct; PMID 25416956, 31515488]; TRIM27 [HuRI, IntAct; PMID 25416956, 31515488, 32296183]

Intercellular roles and location: intracellular
SIGNOR pathways: Circadian clock

Target: NR1D2
Identifier: Q6NSM0